alpha-D-Gal-(1->4)-beta-D-Gal-(1->3)-alpha-D-GalNAc-diphospho-ditrans,octacis-undecaprenol (cpd47229) in ModelSEED biochemistry

formula C75H123NO22P2, charge -2, mass 1452.738; SMILES CC(=O)N[C@H]1[C@@H](OP(=O)([O-])OP(=O)([O-])OC/C=C(/C)CC/C=C(/C)CC/C=C(/C)CC/C=C(/C)CC/C=C(/C)CC/C=C(/C)CC/C=C(/C)CC/C=C(/C)CC/C=C(\C)CC/C=C(\C)CCC=C(C)C)O[C@H](CO)[C@H](O)[C@@H]1O[C@@H]1O[C@H](CO)[C@H](O[C@H]2O[C@H](CO)[C@H](O)[C@H](O)[C@H]2O)[C@H](O)[C@H]1O; InChIKey PGOLTABEHJUOKW-IRTJAXBVSA-L

Synonyms: alpha-D-galactopyranosyl-(1->4)-beta-D-galactosyl-(1->3)-N-acetyl-alpha-D-galactosaminyl-diphospho-ditrans,octacis-undecaprenol

MetaCyc CPD-23891

Formed in:
- UDP-D-galactopyranose + beta-D-Gal-(1->3)-alpha-D-GalNAc-diphospho-ditrans,octacis-undecaprenol <=> UDP + H+ + alpha-D-Gal-(1->4)-beta-D-Gal-(1->3)-alpha-D-GalNAc-diphospho-ditrans,octacis-undecaprenol (rxn58614)
Consumed in:
- UDP-GalNAc + alpha-D-Gal-(1->4)-beta-D-Gal-(1->3)-alpha-D-GalNAc-diphospho-ditrans,octacis-undecaprenol <=> UDP + H+ + beta-D-GalNAc-(1->3)-alpha-D-Gal-(1->4)-beta-D-Gal-(1->3)-alpha-D-GalNAc-PP-Und (rxn59777)